beta-L-Arabinoside (cpd12180) in ModelSEED biochemistry

formula C5H9O5R, charge 0, mass 150.0; SMILES *O[C@H]1OC[C@H](O)[C@H](O)[C@H]1O

KEGG C02761

Consumed in:
- H2O + beta-L-Arabinoside <=> Alcohol + L-Arabinose (rxn06035, EC 3.2.1.88)
- H2O + beta-L-Arabinoside <=> Alcohol + beta-L-Arabinose (rxn15242, EC 3.2.1.88)
- H2O + beta-L-Arabinoside <=> Alcohol + alpha-L-Arabinose (rxn15243, EC 3.2.1.88)